Published model T_Maritima: Aminosugars metabolism
Organism: Thermotoga maritima MSB8
1 reaction and 1 gene.
The model file names no subsystems; reactions are grouped by the subsystem or pathway that their identifiers have in BiGG, VMH, KEGG or MetaCyc, so a group may be only a fragment of its pathway.

reaction | equation | compartment | EC | gene rule | PMID
AHEXASE3: beta-N-acetylhexosaminidase, cytosol | N,N'-diacetylchitobiose + H2O -> 2 N-Acetyl-D-glucosamine | cytoplasm | 3.2.1.52 | TM_0809 | -